Caption: Multimodal imaging strategy. (A) Schematic shows the relationship between molecular markers expressed in activated mTOR signaling pathway. (B) Distance from endoscope to adenoma (arrow) is measured in vivo with gauge (arrowhead) passed through the instrument channel. (C) Grid (1 x 1 mm2 squares) is digitally overlaid onto the endoscopic image for measuring long and short axes of adenoma (arrow). (D) T1-weighted coronal MRI scan (low resolution) identifies anatomic landmarks to localize adenoma, defining a window (dashed lines) for axial scans (high resolution). (E) Adenoma (arrow) dimensions (a, b, and c) are validated ex vivo with calipers.
Paper: Multimodal Imaging of Growth and Rapamycin-Induced Regression of Colonic Adenomas in Apc Mutation-Dependent Mouse. Sharon J Miller, et al. Transl Oncol. 2012 Oct;5(5):313-320. PMC3468922, Figure 1
Pathway figure: Molecular markers expressed in activated mTOR signaling pathway
